RHEA:65836: [Co(II) methylated amine-specific corrinoid protein] reductase

Enzyme classification: EC 1.16.99.1, [Co(II) methylated amine-specific corrinoid protein] reductase
Equation: 2 Co(II)-[trimethylamine-specific corrinoid protein] + AH2 + ATP + H2O = 2 Co(I)-[trimethylamine-specific corrinoid protein] + A + ADP + phosphate + 3 H(+)
Left side:
- 2 x Co(II)-[trimethylamine-specific corrinoid protein]: GENERIC:16920; reactive part Co(2+) (CHEBI:48828)
- AH2 [hydrogen donor]: CHEBI:17499; formula H2R, charge 0; SMILES [H]*[H]
- ATP [ATP(4−)]: CHEBI:30616; formula C10H12N5O13P3, charge -4; SMILES Nc1ncnc2c1ncn2[C@@H]1O[C@H](COP(=O)([O-])OP(=O)([O-])OP(=O)([O-])[O-])[C@@H](O)[C@H]1O
- H2O [water]: CHEBI:15377; formula H2O, charge 0; SMILES O
Right side:
- 2 x Co(I)-[trimethylamine-specific corrinoid protein]: GENERIC:11124; reactive part Co(+) (CHEBI:85033)
- A [hydrogen acceptor]: CHEBI:13193; formula R, charge 0; SMILES *
- ADP [ADP(3−)]: CHEBI:456216; formula C10H12N5O10P2, charge -3; SMILES Nc1ncnc2c1ncn2[C@@H]1O[C@H](COP(=O)([O-])OP(=O)([O-])[O-])[C@@H](O)[C@H]1O
- phosphate [hydrogenphosphate]: CHEBI:43474; formula HO4P, charge -2; SMILES O=P([O-])([O-])O
- 3 x H(+) [hydron]: CHEBI:15378; formula H, charge 1; SMILES [H+]
Reaction SMILES (left to right): [Co+2].[Co+2].[H]*[H].NC1=NC=NC2=C1N=CN2[C@@H]1O[C@H](COP(=O)([O-])OP(=O)([O-])OP(=O)([O-])[O-])[C@@H](O)[C@H]1O.[H]O[H]>>[Co+].[Co+].*.NC1=NC=NC2=C1N=CN2[C@@H]1O[C@H](COP(=O)([O-])OP(=O)([O-])[O-])[C@@H](O)[C@H]1O.O=P([O-])([O-])O.[H+].[H+].[H+]
Status: approved, chemically balanced.
Cross-references: MetaCyc RXN-12917
Comment: As the precise nature of the cobalamin present in the corrinoid protein is not known, it has not been included in the reactive part of the macromolecule.

Enzymes curated in Swiss-Prot (1 proteins, 1 organisms):
- Methanosarcina barkeri: ramA, [Co(II) methylated amine-specific corrinoid protein] reductase (B8Y445; physiological direction left-to-right; experimental; PMID:19043046)

Literature: PMID:19043046, PMID:31359509
